Text mining of the figure suggests these Homo sapiens genes: HK2, HK1, HIF1A, MTOR

Caption: Myeloid cell intrinsic metabolism. Clinical targeting of a specific metabolic pathway regulating immunosuppressive myeloid cell functions is very likely to impact other metabolic pathways essential for their protumoral activity. Drugs currently used in clinical trials targeting different metabolic pathways are depicted in this figure in red. 2DG, 2-deoxyglucose; A2AR, adenosine A2A receptor; ADP, adenosine diphosphate; AMP, adenosine monophosphate; AMPK, 5′ adenosine monophosphate-activated protein kinase; ATP, adenosine triphosphate ATRA, all-trans retinoic acid; cAMP, cyclic adenosine monophosphate; CDDO-Me, bardoxolone methyl; G6P, glucose-6-phosphate; Glut, glucose transporter; HIF1α, hypoxia-inducible factor 1-alpha; HK1/2, hexokinase 1/2; IL-10, interleukin 10; MCT, monocarboxylate transporter; NOX2, NADPH oxidase 2; O2, dioxygen; PD1, programmed cell death protein 1; ROS, reactive oxygen species; TCA, tricarboxylic cycle; TGF-β, transforming growth factor β; TME, tumor microenvironment.
Paper: Influence of the Metabolism on Myeloid Cell Functions in Cancers: Clinical Perspectives. Thomas Boyer, et al. Cells. 2022 Feb;11(3):554. PMC8834417, F1
Pathway figure: Influence of the Metabolism on Myeloid Cell Functions in Cancers: Clinical Perspectives
